Alclometasone dipropionate (JAN/USP)
KEGG drug D01820
Also called: Aclovate (TN)

Properties:
Formula: C28H37ClO7
Exact mass: 520.2228
Mol weight: 521.04

Efficacy:
Anti-inflammatory, Glucocorticoid receptor agonist

Targets:
NR3C1 (GR)

Pathways of the targets:
Neuroactive ligand-receptor interaction (hsa04080)

Class:
Anti-inflammatory
DG01955  Corticosteroid
DG02068  Glucocorticoid
Dermatological agent
DG03243  Atopic dermatitis agent

Classification:
Anatomical Therapeutic Chemical (ATC) classification > D DERMATOLOGICALS > D07 CORTICOSTEROIDS, DERMATOLOGICAL PREPARATIONS > D07A CORTICOSTEROIDS, PLAIN > D07AB Corticosteroids, moderately potent (group II) > D07AB10 Alclometasone
Anatomical Therapeutic Chemical (ATC) classification > S SENSORY ORGANS > S01 OPHTHALMOLOGICALS > S01B ANTIINFLAMMATORY AGENTS > S01BA Corticosteroids, plain > S01BA10 Alclometasone
USP drug classification > Dermatological Agents > Dermatitis and Pruitus Agents > Glucocorticoids, Low Potency > Alclometasone
Therapeutic category of drugs in Japan > 2  Agents affecting individual organs > 26  Epidermides > 264  Analgesics, anti-itchings, astringents, anti-inflammatory agents > 2646  Adrenocorticotropic hormones
Drug groups > Anti-inflammatory > DG01955  Corticosteroid > DG02068  Glucocorticoid > DG00415  Alclometasone
Drug groups > Dermatological agent > DG03243  Atopic dermatitis agent
Drug classes > Anti-inflammatory > DG01955  Corticosteroid
Drug classes > Dermatological agent > DG03243  Atopic dermatitis agent
Target-based classification of drugs > Nuclear receptors > Estrogen like receptors > 3-Ketosteroid receptor > NR3C1 (GR)
Topical steroids potency [br08317.html] > Classification in the USA
Topical steroids potency [br08317.html] > Classification in Japan

Comment:
Therapeutic category: 2646
ATC code: D07AB10 S01BA10
Chemical structure group: DG00415
Product (DG00415): D01820<JP/US>

Cross-references:
CAS: 66734-13-2
PubChem: 7848882
LigandBox: D01820
NIKKAJI: J18.599J
